Pathway figure: Proposed model for the role of the IGF-1R/NFKB signaling pathway in regulating the caspase-3 differentiation initiation signal
Paper: Insulin-like Growth Factor Receptor-1 and Nuclear Factor κB Are Crucial Survival Signals That Regulate Caspase-3-mediated Lens Epithelial Cell Differentiation Initiation. Subhasree Basu, et al. J Biol Chem. 2012 Mar 9;287(11):8384-8397. PMC3381865, F6
Candidate Homo sapiens genes, from OCR of the figure and alias matching: BAX, BAD, IGF1R, XIAP

Caption: Proposed model for the role of the IGF-1R/NFκB signaling pathway in regulating the caspase-3 differentiation initiation signal. In the differentiation of lens epithelial cells, low level activation of caspase-3 has an essential role in differentiation initiation. Caspase-3 activation for this differentiation pathway was shown previously to be downstream of the intrinsic canonical mitochondrial death pathway. Here, we show now that caspase-3 activation was maintained at the low levels at which it functions as a differentiation initiator through an IGF-1R signal that activates NFκB, a transcription factor required for the expression of survival proteins in the Bcl-2 (Bcl-2, p-Bad Ser-112, and Bcl-XL) and IAP (ch-IAP-1, X-IAP, and survivin) families. These survival proteins can regulate caspase-3 activity to maintain it at the low level required to signal lens differentiation initiation; in their absence caspase-3 is deregulated and instead signals apoptotic cell death. This is a novel role for the IGF-1R/NFκB signaling pathway in lens epithelial cell differentiation.
